Ncoa1: innate immunity interactions
Curated in InnateDB. Organism: Mus musculus.

Ncoa1 physically interacts with Cebpg (physical interaction). chromatin immunoprecipitation assays, epithelial cell, mammary epithelium, PMID 17471507
Ncoa1 physically interacts with Stat3 (physical interaction). coimmunoprecipitation, epithelial cell, mammary epithelium, PMID 17471507